A KEGG ortholog group

Functional classification
  KEGG Orthology (KO) > Brite Hierarchies > Protein families: genetic information processing > Transcription factors
  Transcription factors > Prokaryotic type > Helix-turn-helix > AraC family

Name of this ortholog: AraC family transcriptional regulator, transcriptional activator of adiA
KEGG ortholog K03755
Symbol: adiY

Genes in model organisms
  Escherichia coli K-12 MG1655: adiY

Cross-references
  COG: COG2207
